Interaction network in haploids
Specificity of MAPK signaling towards FLO11 expression is established by crosstalk from cAMP pathway. P. K. Vinod, et al. Syst Synth Biol. 2007 Apr;1(2):99-108. PMC2533523, F6

Interaction network in haploids. Tpk1/3 exerts negative feedback on cAMP pathway, however their inhibition is not complete. Tpk1/3 functions positively to activate Ste12Tec1 along with Tpk2 thereby helping in MAPK signal amplification. Flo8 phosphorylation by Tpk2 is significant as compared to Tpk1/3 (Tpk2Flo8 >>>Tpk1/3flo8). Sfl1 phosphorylation (deactivation) strongly depends on Tpk2. Tpk1/3 has a very less role to play in terms of deactivating Sfl1 as compared to its role in phosphorylating Flo8 ( Tpk1/3Flo8 >>>Tpk1/3Sfl1). Tpk1/3 overexpression or a Δsfl1tpk2 mutation can demonstrate the positive effect because in the presence of Tpk2 their positive role is not observed. Similarly, Δtpk1/3 mutation can demonstrate the negative effect of Tpk1/3

Text mining of the figure suggests these Homo sapiens genes: TPK1
